3,4-dihydroxyphenylglycolaldehyde
Rattus norvegicus, Comparative Toxicogenomics Database, MeSH C007431

Effects on cell and tissue processes:
- 3,4-dihydroxyphenylglycolaldehyde results in increased apoptotic DNA fragmentation, in PC12 Cells (PMID 9237550)
- 3,4-dihydroxyphenylglycolaldehyde results in increased apoptotic process, in PC12 Cells (PMID 9237550)
